Organism: Histophilus somni (strain 2336) (Haemophilus somnus)

Regulator: HTH-type transcriptional repressor PurR, gene purR (HSM_1510), UniProt B0UUN7
  Function: Is the main repressor of the genes involved in the de novo synthesis of purine nucleotides, regulating purB, purC, purEK, purF, purHD, purL, purMN and guaBA expression. PurR is allosterically activated to bind its cognate DNA by binding the purine corepressors, hypoxanthine or guanine, thereby effecting transcription repression.

Pathway: purine nucleotide biosynthesis (purine metabolism) in Histophilus somni (strain 2336) (Haemophilus somnus).
